7-methoxyresorufin
Cavia porcellus, Comparative Toxicogenomics Database, MeSH C076580

Effects on cell and tissue processes:
- [beta-Naphthoflavone results in increased oxidative demethylation] which results in decreased methylation of 7-methoxyresorufin, in Liver (PMID 22610983)
